Caption: Proposed model of lipid transfer protein 3 (LTP3) modulation of abscisic acid (ABA) in the Arabidopsis–P seudomonas syringae pv. tomato interaction. Pathogen‐associated molecular patterns (PAMPs) induce PAMP‐triggered immunity (PTI) in the plant; specific avirulent effectors are recognized by immune receptors (R proteins) to induce effector‐triggered immunity (ETI). Salicylic acid (SA) plays an important role in the activation of plant general defence; pathogen‐modulated ABA signalling antagonizes SA‐mediated defences. LTP3 might be targeted by virulent effectors to promote ABA biosynthesis through AAO3, and thus down‐regulate the SA pathway. A positive regulatory loop exists between ABA and LTP3. LTP3 also negatively modulates SA through an ABA‐independent way.
Paper: LTP3 contributes to disease susceptibility in A rabidopsis by enhancing abscisic acid (ABA) biosynthesis. Shan Gao, et al. Mol Plant Pathol. 2016 Apr;17(3):412-426. PMC6638396, F7
Pathway figure: Proposed model of lipid transfer protein 3 (LTP3) modulation of abscisic acid (ABA) in the Arabidopsis–P seudomonas syringae pv
